Target: NKAP
Organism: Homo sapiens
Identifier: Q8N5F7
Protein name: NF-kappa-B-activating protein

Regulation collected from pathway and interaction resources:
- ATM (Serine-protein kinase ATM) acts on NKAP [SPIKE; PMID 17525332]
- ATR (Serine/threonine-protein kinase ATR) acts on NKAP [SPIKE; PMID 18077418]
- hsa-miR-4766-5p targets the mRNA of NKAP [miRTarBase; PMID 31802890]
- Binding partners, no direction known: DDX41 [HINT, IntAct, Lit-BM-17; PMID 33961781, 22365833]; DHX8 [HINT, IntAct, Lit-BM-17; PMID 33961781, 36867703, 22365833]; LUC7L2 [HPRD, Lit-BM-17; PMID 16169070, 26186194]; NOS1AP [HINT, IntAct; PMID 33961781, 25814554]; RNPS1 [HINT, IntAct; PMID 17353931, 33961781]

Intercellular roles and location: intracellular